indole-3-acetate biosynthesis III (bacteria)

Source: MetaCyc pathway diagram

Processes:
1. trp + O2 => (indol-3-yl)acetamide + CO2 + H2O
   catalysed by: IaaM (needs or is activated by FAD) (inhibited by (indol-3-yl)acetate, iodoacetamide, hydroxylamine, Hg2+, (indol-3-yl)acetamide); tryptophan 2'-monooxygenase
2. (indol-3-yl)acetamide + H2O => (indol-3-yl)acetate + ammonium
   catalysed by: indoleacetamide hydrolase; IaaH; AmiE; At1g08980 [cytoplasm]

Identifier: PWY-3161
